Organism: Homo sapiens
Category: Drug Action

Compounds and other labels in the diagram
Fesoterodine

Pathway: Fesoterodine Drug Metabolism Action Pathway (PW145743)